LncRNA H19 regulates the gene pathway of osteogenic differentiation through the lncRNA-miRNA-mRNA network (; ; ; ; )
The Roles of Epigenetics Regulation in Bone Metabolism and Osteoporosis. Fei Xu, et al. Front Cell Dev Biol. 2020;8:619301. PMC7868402, F6

LncRNA H19 regulates the gene pathway of osteogenic differentiation through the lncRNA-miRNA-mRNA network (; ; ; ; ). H19 can up-regulate the expression of miR-675, further inhibit the phosphorylation of TGF-1 and Smad3, and downregulate the expression of Histone deacetylase 4/5 (HDAC4/5), and promote the expression of genes related to osteogenic differentiation; H19 can inhibit the expression of miRNAs (miR-141 and miR-22), promote Wnt/β-catenin signal transduction pathway, and promote osteogenic differentiation; H19 can regulate the expression of ligands such as Dll1, Dll3, Dll4, Jag1, and Jag2 in Notch signaling pathway by regulating the expression of miRNA (miR-107, miR-27b, miR-106b, miR-125a, and miR-17) to further promote the induction of the osteogenic differentiation by BMP9 ().

Text mining of the figure suggests these Homo sapiens genes: H19, MIR675, HDAC4, HDAC5, RUNX2
